Pathway: chorismate biosynthesis
Organism: Geobacter sulfurreducens (strain ATCC 51573 / DSM 12127 / PCA)

Class: Metabolic intermediate biosynthesis

Sub-pathway: chorismate from D-erythrose 4-phosphate and phosphoenolpyruvate
Step 2 of 7: 3-dehydroquinate synthase, gene aroB (GSU2025), UniProt Q74BL6, EC 4.2.3.4
  7-phospho-2-dehydro-3-deoxy-D-arabino-heptonate = 3-dehydroquinate + phosphate [RHEA:21968]
  Cofactors: Co(2+), Zn(2+), NAD(+)
  Location: Cytoplasm
  Evidence for the pathway: by sequence model
Step 3 of 7: 3-dehydroquinate dehydratase, gene aroQ (GSU2022), UniProt Q74BL9, EC 4.2.1.10
  3-dehydroquinate = 3-dehydroshikimate + H2O [RHEA:21096]
  Evidence for the pathway: by sequence model
Step 4 of 7: Shikimate dehydrogenase (NADP(+)), gene aroE (GSU1490), UniProt Q74D29, EC 1.1.1.25
  shikimate + NADP(+) = 3-dehydroshikimate + NADPH + H(+) [RHEA:17737]
  Function: Involved in the biosynthesis of the chorismate, which leads to the biosynthesis of aromatic amino acids. Catalyzes the reversible NADPH linked reduction of 3-dehydroshikimate (DHSA) to yield shikimate (SA).
  Evidence for the pathway: by sequence model
Step 5 of 7: Shikimate kinase, gene aroK (GSU2026), UniProt Q74BL5, EC 2.7.1.71
  shikimate + ATP = 3-phosphoshikimate + ADP + H(+) [RHEA:13121]
  Cofactors: Mg(2+)
  Location: Cytoplasm
  Evidence for the pathway: by sequence model
Step 6 of 7: 3-phosphoshikimate 1-carboxyvinyltransferase, gene aroA (GSU2606), UniProt Q749Y6, EC 2.5.1.19
  3-phosphoshikimate + phosphoenolpyruvate => 5-O-(1-carboxyvinyl)-3-phosphoshikimate + phosphate [RHEA:21256]
  Location: Cytoplasm
  Function: Catalyzes the transfer of the enolpyruvyl moiety of phosphoenolpyruvate (PEP) to the 5-hydroxyl of shikimate-3-phosphate (S3P) to produce enolpyruvyl shikimate-3-phosphate and inorganic phosphate.
  Evidence for the pathway: by sequence model
Step 7 of 7: Chorismate synthase, gene aroC (GSU2027), UniProt Q74BL4, EC 4.2.3.5
  5-O-(1-carboxyvinyl)-3-phosphoshikimate = chorismate + phosphate [RHEA:21020]
  Cofactors: FMNH2
  Function: Catalyzes the anti-1,4-elimination of the C-3 phosphate and the C-6 proR hydrogen from 5-enolpyruvylshikimate-3-phosphate (EPSP) to yield chorismate, which is the branch point compound that serves as the starting substrate for the three terminal pathways of aromatic amino acid biosynthesis. This reaction introduces a second double bond into the aromatic ring system.
  Evidence for the pathway: by sequence model
